Organism: Arthrobacter sp. (strain FB24)

Member: Thymidylate synthase, gene thyA (Arth_3018), UniProt A0JZC7, EC 2.1.1.45
  dUMP + (6R)-5,10-methylene-5,6,7,8-tetrahydrofolate = 7,8-dihydrofolate + dTMP [RHEA:12104]
  Location: Cytoplasm
  Evidence for the pathway: by sequence model

Pathway: dTTP biosynthesis (pyrimidine metabolism) in Arthrobacter sp. (strain FB24).
